Ru 360
Bos taurus, Comparative Toxicogenomics Database, MeSH C112020

Effects on cell and tissue processes:
- Ru 360 inhibits the reaction [KNG1 protein affects cellular calcium ion homeostasis], in Aorta, Endothelial Cells (PMID 30662585)
- Ru 360 inhibits the reaction [PTH protein inhibits the reaction [KNG1 protein affects cellular calcium ion homeostasis]], in Aorta, Endothelial Cells (PMID 30662585)
- Ru 360 inhibits the reaction [PTH protein inhibits the reaction [[KNG1 protein affects nitric oxide metabolic process] which results in increased abundance of Nitric Oxide]], in Aorta, Endothelial Cells (PMID 30662585)
- Ru 360 inhibits the reaction [[PTH protein affects reactive oxygen species metabolic process] which results in increased abundance of Reactive Oxygen Species], in Aorta, Endothelial Cells, Mitochondria (PMID 30662585)
